A biochemical reaction

Equation:
2-Chloro-cis,cis-muconate <=> trans-4-Carboxymethylenebut-2-en-4-olide + Hydrochloric acid

Compounds:
Hydrochloric acid (C01327, HCl)
2-Chloro-cis,cis-muconate (C03572, C6H5ClO4)
trans-4-Carboxymethylenebut-2-en-4-olide (C12838, C6H4O4)

Substrate-product pairs:
2-Chloro-cis,cis-muconate / trans-4-Carboxymethylenebut-2-en-4-olide (RC01358)

Pathways:
Chlorocyclohexane and chlorobenzene degradation (map00361)
Microbial metabolism in diverse environments (map01120)

The reaction described above: 2-chloro-2,5-dihydro-5-oxofuran-2-acetate lyase (decyclizing)
KEGG reaction R06840

Enzymes:
chloromuconate cycloisomerase (EC 5.5.1.7)

Orthologs:
chloromuconate cycloisomerase (K01860)
